Class: enzyme

Ligands:
1. balanol (inhibitor, inhibition; pIC50 6.6; human; PMID 20128603)

Target: G protein-coupled receptor kinase 4
Family: GRK4 subfamily
Genes: human GRK4; mouse Grk4; rat Grk4